Organism: Arabidopsis thaliana
Source: PlantRegMap (part 3 of 3)

- AT4G20860, FAD-binding Berberine family protein: ChIP-seq (seedling)
- CRK29 (AT4G21410), cysteine-rich RLK (RECEPTOR-like protein kinase) 29: ChIP-seq (seedling)
- MSRB7 (AT4G21830), methionine sulfoxide reductase B7: ChIP-seq (seedling)
- MSRB9 (AT4G21850), methionine sulfoxide reductase B9: ChIP-seq (seedling)
- AT4G21902, uncharacterized protein: ChIP-seq (seedling)
- AT4G22320, golgin family A protein: ChIP-seq (seedling)
- MBD1 (AT4G22745), methyl-CPG-binding domain 1: ChIP-seq (seedling)
- AT4G22770, AT hook motif DNA-binding family protein: ChIP-seq (seedling)
- AT4G22850, SNARE associated Golgi protein family: ChIP-seq (seedling)
- AT4G23460, Adaptin family protein: ChIP-seq (seedling)
- AT4G24275, uncharacterized protein: ChIP-seq (seedling)
- AT4G24370, uncharacterized protein: ChIP-seq (seedling)
- AT4G24380, dihydrofolate reductase: ChIP-seq (seedling)
- CLT2 (AT4G24460), CRT (chloroquine-resistance transporter)-like transporter 2: ChIP-seq (seedling)
- AT4G24750, Rhodanese/Cell cycle control phosphatase superfamily protein: ChIP-seq (seedling)
- AT4G24790, AAA-type ATPase family protein: ChIP-seq (seedling)
- AT4G24820, 26S proteasome regulatory subunit Rpn7: ChIP-seq (seedling)
- PAP24 (AT4G24890), purple acid phosphatase 24: ChIP-seq (seedling)
- TTL (AT4G24900), coiled coil protein: ChIP-seq (seedling)
- MC2 (AT4G25110), metacaspase 2: ChIP-seq (seedling)
- SRS2 (AT4G25120), P-loop containing nucleoside triphosphate hydrolases superfamily protein: ChIP-seq (seedling)
- BGAL12 (AT4G26140), beta-galactosidase 12: ChIP-seq (seedling)
- CPSUFE (AT4G26500), chloroplast sulfur E: ChIP-seq (seedling)
- AT4G26910, Dihydrolipoamide succinyltransferase: ChIP-seq (seedling)
- AT4G27020, inositol-1,4,5-trisphosphate 5-phosphatase: ChIP-seq (seedling)
- AT4G27270, Quinone reductase family protein: ChIP-seq (seedling)
- PRA1.H (AT4G27540), prenylated RAB acceptor 1.H: ChIP-seq (seedling)
- GTG2 (AT4G27630), GPCR-type G protein 2: ChIP-seq (seedling)
- AT4G27660, uncharacterized protein: ChIP-seq (seedling)
- AT4G27880, Protein with RING/U-box and TRAF-like domain: ChIP-seq (seedling)
- AT4G28180, uncharacterized protein: ChIP-seq (seedling)
- AAC3 (AT4G28390), ADP/ATP carrier 3: ChIP-seq (seedling)
- AT4G28480, DNAJ heat shock family protein: ChIP-seq (seedling)
- AT4G29520, nucleophosmin: ChIP-seq (seedling)
- AT4G29530, Pyridoxal phosphate phosphatase-related protein: ChIP-seq (seedling)
- PAO5 (AT4G29720), polyamine oxidase 5: ChIP-seq (seedling)
- AT4G29850, transmembrane protein (DUF872): ChIP-seq (seedling)
- AT4G30320, CAP (Cysteine-rich secretory proteins, Antigen 5, and Pathogenesis-related 1 protein) superfamily protein: ChIP-seq (seedling)
- AT4G30680, Initiation factor eIF-4 gamma, MA3: ChIP-seq (seedling)
- AT4G30690, Translation initiation factor 3 protein: ChIP-seq (seedling)
- AT4G30750, uncharacterized protein: ChIP-seq (seedling)
- SDG4 (AT4G30860), SET domain group 4: ChIP-seq (seedling)
- FAD6 (AT4G30950), fatty acid desaturase 6: ChIP-seq (seedling)
- AT4G31070, PPR superfamily protein: ChIP-seq (seedling)
- AT4G31330, transmembrane protein, putative (Protein of unknown function, DUF599): ChIP-seq (seedling)
- AT4G31360, selenium binding protein: ChIP-seq (seedling)
- AT4G31470, CAP (Cysteine-rich secretory proteins, Antigen 5, and Pathogenesis-related 1 protein) superfamily protein: ChIP-seq (seedling)
- CYP83B1 (AT4G31500), cytochrome P450, family 83, subfamily B, polypeptide 1: ChIP-seq (seedling)
- UBP18 (AT4G31670), ubiquitin-specific protease 18: ChIP-seq (seedling)
- AT4G31810, ATP-dependent caseinolytic (Clp) protease/crotonase family protein: ChIP-seq (seedling)
- APX6 (AT4G32320), ascorbate peroxidase 6: ChIP-seq (seedling)
- SHS1 (AT4G32400), Mitochondrial substrate carrier family protein: ChIP-seq (seedling)
- AT4G32680, uncharacterized protein: ChIP-seq (seedling)
- GLB3 (AT4G32690), hemoglobin 3: ChIP-seq (seedling)
- PFK6 (AT4G32840), phosphofructokinase 6: ChIP-seq (seedling)
- GLDP1 (AT4G33010), glycine decarboxylase P-protein 1: ChIP-seq (seedling)
- AT4G33160, F-box family protein: ChIP-seq (seedling)
- ADR1-L1 (AT4G33300), ADR1-like 1: ChIP-seq (seedling)
- AT4G33400, Vacuolar import/degradation, Vid27-related protein: ChIP-seq (seedling)
- SPPL1 (AT4G33410), SIGNAL PEPTIDE PEPTIDASE-LIKE 1: ChIP-seq (seedling)
- AGD2 (AT4G33680), Pyridoxal phosphate (PLP)-dependent transferases superfamily protein: ChIP-seq (seedling)
- AT4G34090, cyclin delta-3: ChIP-seq (seedling)
- RRTF1 (AT4G34410), redox responsive transcription factor 1: ChIP-seq (seedling)
- CHB3 (AT4G34430), DNA-binding family protein: ChIP-seq (seedling)
- AT4G34560, uncharacterized protein: ChIP-seq (seedling)
- AT4G34881, uncharacterized protein: ChIP-seq (seedling)
- IDH1 (AT4G35260), isocitrate dehydrogenase 1: ChIP-seq (seedling)
- DAZ2 (AT4G35280), C2H2-like zinc finger protein: ChIP-seq (seedling)
- AT4G35410, Clathrin adaptor complex small chain family protein: ChIP-seq (seedling)
- NTRB (AT4G35460), NADPH-dependent thioredoxin reductase B: ChIP-seq (seedling)
- IDH-III (AT4G35650), isocitrate dehydrogenase III: ChIP-seq (seedling)
- AT4G35725, uncharacterized protein: ChIP-seq (seedling)
- AT4G35730, Regulator of Vps4 activity in the MVB pathway protein: ChIP-seq (seedling)
- GB2 (AT4G35860), GTP-binding 2: ChIP-seq (seedling)
- AT4G36010, Pathogenesis-related thaumatin superfamily protein: ChIP-seq (seedling)
- AT4G36150, Disease resistance protein (TIR-NBS-LRR class) family: ChIP-seq (seedling)
- ALDH3F1 (AT4G36250), aldehyde dehydrogenase 3F1: ChIP-seq (seedling)
- HVA22K (AT4G36720), HVA22-like protein K: ChIP-seq (seedling)
- APP1 (AT4G36760), aminopeptidase P1: ChIP-seq (seedling)
- HOS3-1 (AT4G36830), GNS1/SUR4 membrane protein family: ChIP-seq (seedling)
- AT4G36960, RNA-binding (RRM/RBD/RNP motifs) family protein: ChIP-seq (seedling)
- AT4G37130, hydroxyproline-rich glycoprotein family protein: ChIP-seq (seedling)
- MEE69 (AT4G37140), alpha/beta-Hydrolases superfamily protein: ChIP-seq (seedling)
- MES9 (AT4G37150), methyl esterase 9: ChIP-seq (seedling)
- AT4G37530, Peroxidase superfamily protein: ChIP-seq (seedling)
- SHM1 (AT4G37930), serine transhydroxymethyltransferase 1: ChIP-seq (seedling)
- AT4G38040, Exostosin family protein: ChIP-seq (seedling)
- FRS9 (AT4G38170), FAR1-related sequence 9: ChIP-seq (seedling)
- FRS5 (AT4G38180), FAR1-related sequence 5: ChIP-seq (seedling)
- AT4G38330, hemolysin-III integral membrane-like protein: ChIP-seq (seedling)
- AT4G38480, Transducin/WD40 repeat-like superfamily protein: ChIP-seq (seedling)
- BPC5 (AT4G38910), basic pentacysteine 5: ChIP-seq (seedling)
- AT4G38930, Ubiquitin fusion degradation UFD1 family protein: ChIP-seq (seedling)
- AT4G39050, Kinesin motor family protein: ChIP-seq (seedling)
- AT4G39130, Dehydrin family protein: ChIP-seq (seedling)
- AT4G39230, NmrA-like negative transcriptional regulator family protein: ChIP-seq (seedling)
- AT4G39235, uncharacterized protein: ChIP-seq (seedling)
- WRKY13 (AT4G39410), WRKY DNA-binding protein 13: ChIP-seq (seedling)
- AT4G39530, Tetratricopeptide repeat (TPR)-like superfamily protein: ChIP-seq (seedling)
- AT4G39550, Galactose oxidase/kelch repeat superfamily protein: ChIP-seq (seedling)
- AT4G39570, Galactose oxidase/kelch repeat superfamily protein: ChIP-seq (seedling)
- PnsL4 (AT4G39710), FK506-binding protein 16-2: ChIP-seq (seedling)
- HCC2 (AT4G39740), Thioredoxin superfamily protein: ChIP-seq (seedling)
- AT4G39795, hypothetical protein (DUF581): ChIP-seq (seedling)
- CYP79B2 (AT4G39950), cytochrome P450, family 79, subfamily B, polypeptide 2: ChIP-seq (seedling)
- AT4G40040, Histone superfamily protein: ChIP-seq (seedling)
- AT5G01030, enolase, putative (DUF3527): ChIP-seq (seedling)
- AT5G01075, Glycosyl hydrolase family 35 protein: ChIP-seq (seedling)
- AT5G01390, DNAJ heat shock family protein: ChIP-seq (seedling)
- ESP4 (AT5G01400), HEAT repeat-containing protein: ChIP-seq (seedling)
- AT5G01420, Glutaredoxin family protein: ChIP-seq (seedling)
- AT5G01570, plectin-like protein: ChIP-seq (seedling)
- AT5G01910, myelin transcription factor: ChIP-seq (seedling)
- STN8 (AT5G01920), Protein kinase superfamily protein: ChIP-seq (seedling)
- PCS1 (AT5G02190), Eukaryotic aspartyl protease family protein: ChIP-seq (seedling)
- ABCI20 (AT5G02270), non-intrinsic ABC protein 9: ChIP-seq (seedling)
- AT5G02670, uncharacterized protein: ChIP-seq (seedling)
- AT5G02680, methionine-tRNA ligase: ChIP-seq (seedling)
- IMPA-9 (AT5G03070), importin alpha isoform 9: ChIP-seq (seedling)
- AT5G03350, Legume lectin family protein: ChIP-seq (seedling)
- SBE2.2 (AT5G03650), starch branching enzyme 2.2: ChIP-seq (seedling)
- AT5G03850, Nucleic acid-binding, OB-fold-like protein: ChIP-seq (seedling)
- AT5G03900, Iron-sulfur cluster biosynthesis family protein: ChIP-seq (seedling)
- AT5G03970, F-box associated ubiquitination effector family protein: ChIP-seq (seedling)
- AT5G04120, Phosphoglycerate mutase family protein: ChIP-seq (seedling)
- GYRB2 (AT5G04130), DNA GYRASE B2: ChIP-seq (seedling)
- GLU1 (AT5G04140), glutamate synthase 1: ChIP-seq (seedling)
- BHLH101 (AT5G04150), basic helix-loop-helix (bHLH) DNA-binding superfamily protein: ChIP-seq (seedling)
- AT5G04710, Zn-dependent exopeptidases superfamily protein: ChIP-seq (seedling)
- ADR1-L2 (AT5G04720), ADR1-like 2: ChIP-seq (seedling)
- VPS60.2 (AT5G04850), SNF7 family protein: ChIP-seq (seedling)
- AT5G05010, clathrin adaptor complexes medium subunit family protein: ChIP-seq (seedling)
- AT5G05230, RING/U-box superfamily protein: ChIP-seq (seedling)
- AT5G05310, TLC ATP/ADP transporter: ChIP-seq (seedling)
- AT5G05510, Mad3/BUB1 homology region 1: ChIP-seq (seedling)
- NFXL2 (AT5G05660), NF-X1-type zinc finger protein NFXL2: ChIP-seq (seedling)
- ATL43 (AT5G05810), RING/U-box superfamily protein: ChIP-seq (seedling)
- MYB33 (AT5G06100), myb domain protein 33: ChIP-seq (seedling)
- AT5G06220, LETM1-like protein: ChIP-seq (seedling)
- AtPOT1b (AT5G06310), Nucleic acid-binding, OB-fold-like protein: ChIP-seq (seedling)
- NUDX27 (AT5G06340), nudix hydrolase homolog 27: ChIP-seq (seedling)
- AT5G06400, Pentatricopeptide repeat (PPR) superfamily protein: ChIP-seq (seedling)
- AT5G06810, transcription termination factor family protein: ChIP-seq (seedling)
- AT5G07090, Ribosomal protein S4 (RPS4A) family protein: ChIP-seq (seedling)
- AT5G07590, Transducin/WD40 repeat-like superfamily protein: ChIP-seq (seedling)
- AT5G07870, HXXXD-type acyl-transferase family protein: ChIP-seq (seedling)
- AT5G07970, dentin sialophosphoprotein-like protein: ChIP-seq (seedling)
- PK3 (AT5G08160), serine/threonine protein kinase 3: ChIP-seq (seedling)
- YLS8 (AT5G08290), mRNA splicing factor, thioredoxin-like U5 snRNP: ChIP-seq (seedling)
- AT5G08580, Calcium-binding EF hand family protein: ChIP-seq (seedling)
- AT5G08630, DDT domain-containing protein: ChIP-seq (seedling)
- TOC64-V (AT5G09420), translocon at the outer membrane of chloroplasts 64-V: ChIP-seq (seedling)
- AT5G09430, alpha/beta-Hydrolases superfamily protein: ChIP-seq (seedling)
- AT5G09840, Putative endonuclease or glycosyl hydrolase: ChIP-seq (seedling)
- EMB2107 (AT5G09900), 26S proteasome regulatory subunit, putative (RPN5): ChIP-seq (seedling)
- AT5G10350, RNA-binding (RRM/RBD/RNP motifs) family protein: ChIP-seq (seedling)
- AT5G10410, ENTH/ANTH/VHS superfamily protein: ChIP-seq (seedling)
- AT5G10745, uncharacterized protein: ChIP-seq (seedling)
- EMP1 (AT5G10840), Endomembrane protein 70 protein family: ChIP-seq (seedling)
- AT5G10880, tRNA synthetase-related / tRNA ligase-like protein: ChIP-seq (seedling)
- AT5G11020, Protein kinase superfamily protein: ChIP-seq (seedling)
- UAP56a (AT5G11170), DEAD/DEAH box RNA helicase family protein: ChIP-seq (seedling)
- UAP56b (AT5G11200), DEAD/DEAH box RNA helicase family protein: ChIP-seq (seedling)
- AT5G11250, Disease resistance protein (TIR-NBS-LRR class): ChIP-seq (seedling)
- HY5 (AT5G11260), Basic-leucine zipper (bZIP) transcription factor family protein: ChIP-seq (seedling)
- AT5G11810, rhomboid family protein: ChIP-seq (seedling)
- AT5G11840, YCF36, putative (DUF1230): ChIP-seq (seedling)
- AT5G11980, conserved oligomeric Golgi complex component-related / COG complex component-like protein: ChIP-seq (seedling)
- AT5G12150, Rho GTPase activation protein (RhoGAP) with PH domain-containing protein: ChIP-seq (seedling)
- CLT3 (AT5G12170), CRT (chloroquine-resistance transporter)-like transporter 3: ChIP-seq (seedling)
- DiT1 (AT5G12860), dicarboxylate transporter 1: ChIP-seq (seedling)
- AT5G13230, Tetratricopeptide repeat (TPR)-like superfamily protein: ChIP-seq (seedling)
- AT5G13250, RING finger protein: ChIP-seq (seedling)
- AT5G13260, myosin: ChIP-seq (seedling)
- AT5G13660, N-lysine methyltransferase: ChIP-seq (seedling)
- AT5G13890, plant viral-response family protein (DUF716): ChIP-seq (seedling)
- SUVH4 (AT5G13960), histone-lysine N-methyltransferase, H3 lysine-9 specific SUVH4-like protein: ChIP-seq (seedling)
- AT5G14440, Surfeit locus protein 2 (SURF2): ChIP-seq (seedling)
- AT5G14880, Potassium transporter family protein: ChIP-seq (seedling)
- AT5G15022, ncRNA: ChIP-seq (seedling)
- EDL1 (AT5G15440), EID1-like 1: ChIP-seq (seedling)
- AT5G15802, chaperone: ChIP-seq (seedling)
- AT5G15820, RING/U-box superfamily protein: ChIP-seq (seedling)
- AT5G16220, Octicosapeptide/Phox/Bem1p family protein: ChIP-seq (seedling)
- AT5G16250, uncharacterized protein: ChIP-seq (seedling)
- ELF9 (AT5G16260), RNA binding (RRM/RBD/RNP motifs) family protein: ChIP-seq (seedling)
- TOZ (AT5G16750), Transducin family protein / WD-40 repeat family protein: ChIP-seq (seedling)
- ITPK1 (AT5G16760), Inositol 1,3,4-trisphosphate 5/6-kinase family protein: ChIP-seq (seedling)
- AT5G16810, Protein kinase superfamily protein: ChIP-seq (seedling)
- AT5G17070, serine/threonine-protein phosphatase 4 regulatory subunit-like protein: ChIP-seq (seedling)
- AT5G17440, LUC7 related protein: ChIP-seq (seedling)
- AT5G17650, glycine/proline-rich protein: ChIP-seq (seedling)
- TRP1 (AT5G17990), tryptophan biosynthesis 1: ChIP-seq (seedling)
- APRL7 (AT5G18120), APR-like 7: ChIP-seq (seedling)
- NAC088 (AT5G18300), NAC domain containing protein 88: ChIP-seq (seedling)
- AT5G18340, ARM repeat superfamily protein: ChIP-seq (seedling)
- PGSIP6 (AT5G18480), plant glycogenin-like starch initiation protein 6: ChIP-seq (seedling)
- AT5G18600, Thioredoxin superfamily protein: ChIP-seq (seedling)
- AT5G18840, Major facilitator superfamily protein: ChIP-seq (seedling)
- AT5G18850, Low-density receptor-like protein: ChIP-seq (seedling)
- AT5G18920, Cox19-like CHCH family protein: ChIP-seq (seedling)
- AT5G18950, Tetratricopeptide repeat (TPR)-like superfamily protein: ChIP-seq (seedling)
- FRS12 (AT5G18960), FAR1-related sequence 12: ChIP-seq (seedling)
- MPK16 (AT5G19010), mitogen-activated protein kinase 16: ChIP-seq (seedling)
- LUL3 (AT5G19080), RING/U-box superfamily protein: ChIP-seq (seedling)
- KAPP (AT5G19280), kinase associated protein phosphatase: ChIP-seq (seedling)
- AT5G19430, RING/U-box superfamily protein: ChIP-seq (seedling)
- STT3A (AT5G19690), staurosporin and temperature sensitive 3-like A: ChIP-seq (seedling)
- RAP2.11 (AT5G19790), uncharacterized protein: ChIP-seq (seedling)
- RAN-1 (AT5G20010), RAS-related nuclear protein-1: ChIP-seq (seedling)
- NUDX19 (AT5G20070), nudix hydrolase homolog 19: ChIP-seq (seedling)
- AL5 (AT5G20510), alfin-like 5: ChIP-seq (seedling)
- CRR42 (AT5G20935), DUF3148 family protein: ChIP-seq (seedling)
- RFC1 (AT5G22010), replication factor C1: ChIP-seq (seedling)
- DPB2 (AT5G22110), DNA polymerase epsilon subunit B2: ChIP-seq (seedling)
- AT5G22310, trichohyalin-like protein: ChIP-seq (seedling)
- VAMP714 (AT5G22360), vesicle-associated membrane protein 714: ChIP-seq (seedling)
- QQT1 (AT5G22370), P-loop containing nucleoside triphosphate hydrolases superfamily protein: ChIP-seq (seedling)
- AT5G22460, alpha/beta-Hydrolases superfamily protein: ChIP-seq (seedling)
- AT5G22608, uncharacterized protein: ChIP-seq (seedling)
- AT5G22730, F-box/RNI-like/FBD-like domains-containing protein: ChIP-seq (seedling)
- CDF1 (AT5G23040), cell growth defect factor-like protein (DUF3353): ChIP-seq (seedling)
- AT5G23340, RNI-like superfamily protein: ChIP-seq (seedling)
- AT5G23540, Mov34/MPN/PAD-1 family protein: ChIP-seq (seedling)
- AT5G23820, MD-2-related lipid recognition domain-containing protein: ChIP-seq (seedling)
- MIND (AT5G24020), septum site-determining protein (MIND): ChIP-seq (seedling)
- AT5G24155, FAD/NAD(P)-binding oxidoreductase family protein: ChIP-seq (seedling)
- AT5G24260, prolyl oligopeptidase family protein: ChIP-seq (seedling)
- IRE1-1 (AT5G24360), inositol requiring 1-1: ChIP-seq (seedling)
- TIP (AT5G24590), TCV-interacting protein: ChIP-seq (seedling)
- AT5G24610, cyclic AMP-responsive element-binding protein: ChIP-seq (seedling)
- AT5G24650, Mitochondrial import inner membrane translocase subunit Tim17/Tim22/Tim23 family protein: ChIP-seq (seedling)
- TAF5 (AT5G25150), TBP-associated factor 5: ChIP-seq (seedling)
- AT5G25560, CHY-type/CTCHY-type/RING-type Zinc finger protein: ChIP-seq (seedling)
- RD22 (AT5G25610), BURP domain-containing protein: ChIP-seq (seedling)
- AT5G25757, RNA polymerase I-associated factor PAF67: ChIP-seq (seedling)
- MAKR1 (AT5G26230), membrane-associated kinase regulator: ChIP-seq (seedling)
- AT5G26680, 5'-3' exonuclease family protein: ChIP-seq (seedling)
- AT5G26720, ubiquitin carboxyl-terminal hydrolase-like protein: ChIP-seq (seedling)
- SHM2 (AT5G26780), serine hydroxymethyltransferase 2: ChIP-seq (seedling)
- AT5G26790, uncharacterized protein: ChIP-seq (seedling)
- DEG14 (AT5G27660), Trypsin family protein with PDZ domain-containing protein: ChIP-seq (seedling)
- AT5G27860, uncharacterized protein: ChIP-seq (seedling)
- AT5G27980, Seed maturation protein: ChIP-seq (seedling)
- AT5G28040, DNA-binding storekeeper protein-related transcriptional regulator: ChIP-seq (seedling)
- NEK3 (AT5G28290), NIMA-related kinase 3: ChIP-seq (seedling)
- AT5G28610, LOW protein: ATP-dependent RNA helicase DRS1-like protein: ChIP-seq (seedling)
- AN3 (AT5G28640), SSXT family protein: ChIP-seq (seedling)
- BZO2H3 (AT5G28770), bZIP transcription factor family protein: ChIP-seq (seedling)
- AT5G33300, chromosome-associated kinesin-like protein: ChIP-seq (seedling)
- PAA1 (AT5G35590), proteasome alpha subunit A1: ChIP-seq (seedling)
- AT5G35995, F-box/RNI-like superfamily protein: ChIP-seq (seedling)
- AT5G36160, Tyrosine transaminase family protein: ChIP-seq (seedling)
- AT5G36920, uncharacterized protein: ChIP-seq (seedling)
- AT5G37980, Zinc-binding dehydrogenase family protein: ChIP-seq (seedling)
- AT5G38040, UDP-Glycosyltransferase superfamily protein: ChIP-seq (seedling)
- AT5G38240, Protein kinase family protein: ChIP-seq (seedling)
- RBCS2B (AT5G38420), Ribulose bisphosphate carboxylase (small chain) family protein: ChIP-seq (seedling)
- AT5G38550, Mannose-binding lectin superfamily protein: ChIP-seq (seedling)
- bZIP43 (AT5G38800), basic leucine-zipper 43: ChIP-seq (seedling)
- AT5G39020, Malectin/receptor-like protein kinase family protein: ChIP-seq (seedling)
- AT5G39580, Peroxidase superfamily protein: ChIP-seq (seedling)
- AT5G39850, Ribosomal protein S4: ChIP-seq (seedling)
- AT5G40180, Pmr5/Cas1p GDSL/SGNH-like acyl-esterase family protein: ChIP-seq (seedling)
- AT5G40190, RNA ligase/cyclic nucleotide phosphodiesterase family protein: ChIP-seq (seedling)
- DEG9 (AT5G40200), DegP protease 9: ChIP-seq (seedling)
- PBB2 (AT5G40580), 20S proteasome beta subunit PBB2: ChIP-seq (seedling)
- AT5G40880, WD-40 repeat family protein / zfwd3 protein (ZFWD3): ChIP-seq (seedling)
- YSL4 (AT5G41000), YELLOW STRIPE like 4: ChIP-seq (seedling)
- AT5G41060, DHHC-type zinc finger family protein: ChIP-seq (seedling)
- AT5G41620, intracellular protein transporter USO1-like protein: ChIP-seq (seedling)
- AT5G41640, hypothetical protein (DUF626): ChIP-seq (seedling)
- AT5G41650, Lactoylglutathione lyase / glyoxalase I family protein: ChIP-seq (seedling)
- AT5G42060, DEK, chromatin associated protein: ChIP-seq (seedling)
- AT5G42110, uncharacterized protein: ChIP-seq (seedling)
- AT5G42930, alpha/beta-Hydrolases superfamily protein: ChIP-seq (seedling)
- AT5G44320, Eukaryotic translation initiation factor 3 subunit 7 (eIF-3): ChIP-seq (seedling)
- AT5G44390, FAD-binding Berberine family protein: ChIP-seq (seedling)
- AT5G44680, DNA glycosylase superfamily protein: ChIP-seq (seedling)
- AT5G45020, Glutathione S-transferase family protein: ChIP-seq (seedling)
- RPA70C (AT5G45400), Replication factor-A protein 1-like protein: ChIP-seq (seedling)
- AT5G45660, adenine phosphoribosyltransferase: ChIP-seq (seedling)
- AT5G45720, AAA-type ATPase family protein: ChIP-seq (seedling)
- MCM3 (AT5G46280), Minichromosome maintenance (MCM2/3/5) family protein: ChIP-seq (seedling)
- AT5G46840, RNA-binding (RRM/RBD/RNP motifs) family protein: ChIP-seq (seedling)
- AT5G47030, ATPase, F1 complex, delta/epsilon subunit: ChIP-seq (seedling)
- mtACP3 (AT5G47630), mitochondrial acyl carrier protein 3: ChIP-seq (seedling)
- PGLP2 (AT5G47760), 2-phosphoglycolate phosphatase 2: ChIP-seq (seedling)
- AT5G48205, zinc ion binding protein: ChIP-seq (seedling)
- ADG1 (AT5G48300), ADP glucose pyrophosphorylase 1: ChIP-seq (seedling)
- AT5G48480, Lactoylglutathione lyase / glyoxalase I family protein: ChIP-seq (seedling)
- AT5G48490, Bifunctional inhibitor/lipid-transfer protein/seed storage 2S albumin superfamily protein: ChIP-seq (seedling)
- HCT (AT5G48930), hydroxycinnamoyl-CoA shikimate/quinate hydroxycinnamoyl transferase: ChIP-seq (seedling)
- GEX2 (AT5G49150), gamete expressed 2: ChIP-seq (seedling)
- AT5G49152, ncRNA: ChIP-seq (seedling)
- SHV2 (AT5G49270), COBRA-like extracellular glycosyl-phosphatidyl inositol-anchored protein family: ChIP-seq (seedling)
- AT5G49800, Polyketide cyclase/dehydrase and lipid transport superfamily protein: ChIP-seq (seedling)
- AT5G50170, C2 calcium/lipid-binding and GRAM domain containing protein: ChIP-seq (seedling)
- AT5G50180, Protein kinase superfamily protein: ChIP-seq (seedling)
- AT5G50350, uncharacterized protein: ChIP-seq (seedling)
- AT5G50361, uncharacterized protein: ChIP-seq (seedling)
- AT5G50760, SAUR-like auxin-responsive protein family: ChIP-seq (seedling)
- AT5G50840, alpha-taxilin-like protein: ChIP-seq (seedling)
- AT5G51190, Integrase-type DNA-binding superfamily protein: ChIP-seq (seedling)
- OLEO3 (AT5G51210), oleosin3: ChIP-seq (seedling)
- AT5G51400, PLAC8 family protein: ChIP-seq (seedling)
- PBS2 (AT5G51700), cysteine and histidine-rich domain-containing protein RAR1: ChIP-seq (seedling)
- SHOC1 (AT5G52290), shortage in chiasmata 1: ChIP-seq (seedling)
- LTI65 (AT5G52300), CAP160 protein: ChIP-seq (seedling)
- AT5G52495, tRNA-Leu: ChIP-seq (seedling)
- AT5G52820, WD-40 repeat family protein / notchless protein: ChIP-seq (seedling)
- AT5G52930, hypothetical protein (DUF295): ChIP-seq (seedling)
- AT5G53070, Ribosomal protein L9/RNase H1: ChIP-seq (seedling)
- FTSH11 (AT5G53170), FTSH protease 11: ChIP-seq (seedling)
- AT5G53220, uncharacterized protein: ChIP-seq (seedling)
- AGP22 (AT5G53250), arabinogalactan protein 22: ChIP-seq (seedling)
- UBC10 (AT5G53300), ubiquitin-conjugating enzyme 10: ChIP-seq (seedling)
- PLR1 (AT5G53580), NAD(P)-linked oxidoreductase superfamily protein: ChIP-seq (seedling)
- MLO11 (AT5G53760), Seven transmembrane MLO family protein: ChIP-seq (seedling)
- AT5G54030, Cysteine/Histidine-rich C1 domain family protein: ChIP-seq (seedling)
- U3D (AT5G54075), ncRNA: ChIP-seq (seedling)
- PORA (AT5G54190), protochlorophyllide oxidoreductase A: ChIP-seq (seedling)
- AT5G54860, Major facilitator superfamily protein: ChIP-seq (seedling)
- PDC2 (AT5G54960), pyruvate decarboxylase-2: ChIP-seq (seedling)
- AT5G54970, uncharacterized protein: ChIP-seq (seedling)
- MYB120 (AT5G55020), myb domain protein 120: ChIP-seq (seedling)
- AT5G55140, ribosomal protein L30 family protein: ChIP-seq (seedling)
- RAN3 (AT5G55190), RAN GTPase 3: ChIP-seq (seedling)
- IAMT1 (AT5G55250), IAA carboxylmethyltransferase 1: ChIP-seq (seedling)
- AT5G55600, Agenet and bromo-adjacent homology (BAH) domain-containing protein: ChIP-seq (seedling)
- emb2731 (AT5G55940), Uncharacterized protein family (UPF0172): ChIP-seq (seedling)
- TEX1 (AT5G56130), Transducin/WD40 repeat-like superfamily protein: ChIP-seq (seedling)
- AT5G56670, Ribosomal protein S30 family protein: ChIP-seq (seedling)
- AT5G57345, uncharacterized protein: ChIP-seq (seedling)
- AT5G57410, Afadin/alpha-actinin-binding protein: ChIP-seq (seedling)
- AT5G57570, GCK domain-containing protein: ChIP-seq (seedling)
- AT5G57720, AP2/B3-like transcriptional factor family protein: ChIP-seq (seedling)
- AT5G57760, uncharacterized protein: ChIP-seq (seedling)
- eIFiso4G1 (AT5G57870), MIF4G domain-containing protein / MA3 domain-containing protein: ChIP-seq (seedling)
- MPS1 (AT5G57880), multipolar spindle 1: ChIP-seq (seedling)
- AT5G58020, RTF2 RING-finger protein: ChIP-seq (seedling)
- TIL (AT5G58070), temperature-induced lipocalin: ChIP-seq (seedling)
- FHIT (AT5G58240), FRAGILE HISTIDINE TRIAD: ChIP-seq (seedling)
- SNX2a (AT5G58440), sorting nexin 2A: ChIP-seq (seedling)
- AT5G58480, O-Glycosyl hydrolases family 17 protein: ChIP-seq (seedling)
- ROC7 (AT5G58710), rotamase CYP 7: ChIP-seq (seedling)
- ftsh9 (AT5G58870), FTSH protease 9: ChIP-seq (seedling)
- AT5G58920, homeobox prospero protein: ChIP-seq (seedling)
- AT5G58950, Protein kinase superfamily protein: ChIP-seq (seedling)
- AT5G59400, PGR5-like A protein: ChIP-seq (seedling)
- AT5G59840, Ras-related small GTP-binding family protein: ChIP-seq (seedling)
- ADF4 (AT5G59890), actin depolymerizing factor 4: ChIP-seq (seedling)
- ULI3 (AT5G59920), Cysteine/Histidine-rich C1 domain family protein: ChIP-seq (seedling)
- AT5G60142, AP2/B3-like transcriptional factor family protein: ChIP-seq (seedling)
- AT5G60150, uncharacterized protein: ChIP-seq (seedling)
- AT5G60170, RNA binding (RRM/RBD/RNP motifs) family protein: ChIP-seq (seedling)
- AT5G60370, exonuclease V-like protein: ChIP-seq (seedling)
- AT5G60980, Nuclear transport factor 2 (NTF2) family protein with RNA binding (RRM-RBD-RNP motifs) domain-containing protein: ChIP-seq (seedling)
- PDCB1 (AT5G61130), plasmodesmata callose-binding protein 1: ChIP-seq (seedling)
- AT5G61540, N-terminal nucleophile aminohydrolases (Ntn hydrolases) superfamily protein: ChIP-seq (seedling)
- PPAN (AT5G61770), PETER PAN-like protein: ChIP-seq (seedling)
- AT5G61940, Ubiquitin carboxyl-terminal hydrolase-related protein: ChIP-seq (seedling)
- IQD23 (AT5G62070), IQ-domain 23: ChIP-seq (seedling)
- GSTU9 (AT5G62480), glutathione S-transferase tau 9: ChIP-seq (seedling)
- AT5G62560, RING/U-box superfamily protein with ARM repeat domain-containing protein: ChIP-seq (seedling)
- AT5G62660, F-box and associated interaction domains-containing protein: ChIP-seq (seedling)
- AT5G62820, Uncharacterized protein family (UPF0497): ChIP-seq (seedling)
- AT5G62865, uncharacterized protein: ChIP-seq (seedling)
- AT5G63020, Disease resistance protein (CC-NBS-LRR class) family: ChIP-seq (seedling)
- HDA6 (AT5G63110), histone deacetylase 6: ChIP-seq (seedling)
- AT5G63380, AMP-dependent synthetase and ligase family protein: ChIP-seq (seedling)
- AT5G63440, hypothetical protein (DUF167): ChIP-seq (seedling)
- AT5G63480, mediator of RNA polymerase II transcription subunit: ChIP-seq (seedling)
- AT5G63700, zinc ion binding / DNA binding protein: ChIP-seq (seedling)
- PP7 (AT5G63870), serine/threonine phosphatase 7: ChIP-seq (seedling)
- VPS20.1 (AT5G63880), SNF7 family protein: ChIP-seq (seedling)
- FCLY (AT5G63910), farnesylcysteine lyase: ChIP-seq (seedling)
- AT5G64170, dentin sialophosphoprotein-like protein: ChIP-seq (seedling)
- AT5G64180, tropomyosin: ChIP-seq (seedling)
- AT5G64640, Plant invertase/pectin methylesterase inhibitor superfamily: ChIP-seq (seedling)
- PROPEP2 (AT5G64890), elicitor peptide 2 precursor: ChIP-seq (seedling)
- ATH13 (AT5G64940), ABC2 homolog 13: ChIP-seq (seedling)
- AT5G65120, DNA-directed RNA polymerase subunit beta: ChIP-seq (seedling)
- AT5G65220, Ribosomal L29 family protein: ChIP-seq (seedling)
- AT5G65260, RNA-binding (RRM/RBD/RNP motifs) family protein: ChIP-seq (seedling)
- RABA4a (AT5G65270), RAB GTPase homolog A4A: ChIP-seq (seedling)
- AT5G65900, DEA(D/H)-box RNA helicase family protein: ChIP-seq (seedling)
- AT5G66070, RING/U-box superfamily protein: ChIP-seq (seedling)
- PAD2 (AT5G66140), proteasome alpha subunit D2: ChIP-seq (seedling)
- CPK28 (AT5G66210), calcium-dependent protein kinase 28: ChIP-seq (seedling)
- PLP3b (AT5G66410), thioredoxin domain PLP3B-like protein: ChIP-seq (seedling)
- CHR1 (AT5G66750), chromatin remodeling 1: ChIP-seq (seedling)
- AT5G66755, tRNA-Glu: ChIP-seq (seedling)
- SDH1-1 (AT5G66760), succinate dehydrogenase 1-1: ChIP-seq (seedling)
- RLK (AT5G67280), receptor-like kinase: ChIP-seq (seedling)
- PUB49 (AT5G67530), plant U-box 49: ChIP-seq (seedling)
- AT5G67630, P-loop containing nucleoside triphosphate hydrolases superfamily protein: ChIP-seq (seedling)
- AT1G50040, formin-like protein, putative (DUF1005): ChIP-seq (seedling), motif
- AT3G18410, NADH dehydrogenase ubiquinone 1 beta subcomplex subunit 10-B-like protein (Complex I subunit NDUFS6): ChIP-seq (seedling), motif
- EMB1290 (AT4G23250), cysteine-rich receptor-like protein kinase 17: ChIP-seq (seedling), motif
- NUFIP (AT5G18440), GATA zinc finger protein: ChIP-seq (seedling), motif
- HAI1 (AT5G59220), PP2C protein (Clade A protein phosphatases type 2C): ChIP-seq (seedling), motif, motif_CE
- AT5G49170, uncharacterized protein: ChIP-seq (seedling), motif, motif_DGF (seed coat)
- NSL1 (AT1G28380), MAC/Perforin domain-containing protein: ChIP-seq (seedling), motif, motif_DGF (seedling)

Regulon: ZAT6 regulon
Regulator gene: AT5G04340, 6
